Gabpa: innate immunity interactions
Curated in InnateDB. Organism: Mus musculus.

- Complex of 3 interactors (physical association; Il7r dna). electrophoretic mobility shift assay, PMID 15361867
- Gabpa interacts with Bcl2l1 (physical association; Bcl2l1 dna). chromatin immunoprecipitation assay, hepatoma cell line, PMID 23275004
- Il7r interacts with Gabpa (physical association; Il7r dna). pull down, T cell, T-cell lymphoma cell, PMID 15361867; electrophoretic mobility shift assay, PMID 15361867; chromatin immunoprecipitation assays, T cell, spleen, PMID 15361867